Reaction: H2O + Cefixime <-> Substituted beta-amino acid (SABIO-RK)
MetaNetX Reaction: MNXR130392

Bacteroides fragilis: beta-lactamase (EC 3.5.2.6), ccrA (P25910). Source: Biochemical characterization of the metallo-beta-lactamase CcrA from Bacteroides fragilis TAL3636 (PMID 1510410).
  - Cefixime + H2O => Substituted beta-amino acid; rate law Michaelis-Menten; recombinant; pH 7.2, 25 °C; Km(Cefixime) 5.3e-05 M, kcat 22 s^-1
Enterobacter cloacae: beta-lactamase (EC 3.5.2.6), ampC (P05364). Source: In vitro antibacterial activity and beta-lactamase stability of SY5555, a new oral penem antibiotic (PMID 7811005).
  - Cefixime + H2O => Substituted beta-amino acid; rate law Michaelis-Menten; pH 6.8, 30 °C; concentration(Cefixime) 0 to 0.0001 M, Km(Cefixime) 4e-07 M
Pseudomonas aeruginosa: beta-lactamase (EC 3.5.2.6), ampC (P24735). Source: In vitro antibacterial activity and beta-lactamase stability of SY5555, a new oral penem antibiotic (PMID 7811005).
  - H2O + Cefixime => Substituted beta-amino acid; rate law Michaelis-Menten; pH 6.8, 30 °C; Km(Cefixime) 1.2e-05 M, concentration(Cefixime) 0 to 0.0001 M